Reaction: NADH + 3-deoxyfructose = 3-Deoxy-D-sorbitol + NAD(+)
Not balanced or not checked.
Compounds:
- NADH (MNXM10; chebi:57945), C21H27N7O14P2, charge -2, SMILES NC(=O)C1=CN([C@@H]2O[C@H](COP(=O)([O-])OP(=O)([O-])OC[C@H]3O[C@@H](N4C=NC5=C4N=CN=C5N)[C@H](O)[C@@H]3O)[C@@H](O)[C@H]2O)C=CC1
- 3-deoxyfructose (MNXM734879; chebi:142685), C6H12O5, charge 0, SMILES O=C(CO)C[C@H](O)[C@H](O)CO
- 3-Deoxy-D-sorbitol (MNXM166161; sabiorkM:25186)
- NAD(+) (MNXM8; chebi:57540), C21H26N7O14P2, charge -1, SMILES NC(=O)C1=CC=C[N+]([C@@H]2O[C@H](COP(=O)([O-])OP(=O)([O-])OC[C@H]3O[C@@H](N4C=NC5=C4N=CN=C5N)[C@H](O)[C@@H]3O)[C@@H](O)[C@H]2O)=C1

The same reaction in each source database:
- SABIO-RK: NAD+ + 3-Deoxy-D-sorbitol = NADH + H+ + 3-Deoxy-D-glucosone

Names: L-iditol 2-dehydrogenase
EC numbers: 1.1.1.14 (L-iditol 2-dehydrogenase)
Source identifiers: SABIO-RK 10390
MetaNetX MNXR129676
